Organism: Bos taurus
Type: enzyme
EC: 2.3.1.-
General function: Transcription
Specific function: Probable NAD-dependent deacetylase

## Associated metabolites
Niacinamide

Protein: NAD-dependent deacetylase sirtuin-5 (gene SIRT5, UniProt Q3ZBQ0, BMDBP00833)